MNXR186244: lipoprotein lipase

Reaction: CPD-409 + Fatty-Acids = 1,2-Diacyl-sn-glycerol + H2O
Not balanced or not checked.
Compounds:
- CPD-409 (MNXM507034; seedM:cpd24466), C4H7O4*, charge 0, SMILES [*]C(=O)OC(CO)CO
- Fatty-Acids (MNXM728578; seedM:cpd27058), CHO2*, charge 0, SMILES [*]C(=O)O[H]
- 1,2-Diacyl-sn-glycerol (MNXM738571; seedM:cpd11423), C5H6O5*2, charge 0, SMILES [*]C(=O)OCC(CO)OC([*])=O
- H2O (WATER; mnx:WATER), H2O, charge 0, SMILES [H]O[H]
EC numbers: 3.1.1.34 (lipoprotein lipase)

The same reaction in each source database:
- ModelSEED rxn45336: H2O + 1,2-Diacyl-sn-glycerol = H+ + CPD-409 + Fatty-Acids
